One subsystem of iECUMN_1333, a genome-scale metabolic model of Escherichia coli UMN026: 384 reactions.

Boundary reactions, extracellular space, leaves the system: L-Asparagine; L-Aspartate; Biotin; Aerobactin; Arsenite; L-Ascorbate; Butyrate (n-C4:0); L-Arginine; Butanesulfonate; Cobinamide; Beta D-Galactose; Alpha-D-Galactose 1-phosphate; D-Galactarate; D-Galactonate; L-Galactonate; Cadmium; Galactitol; Cys Gly; (R)-Propane-1,2-diol; (S)-Propane-1,2-diol; D-Galacturonate; D-Glucosamine; D-Glucosamine 6-phosphate; Gamma-butyrobetaine; GDP; D-Gluconate; D-Glucarate; D-Glucuronate; D-Glucuronate 1-phosphate; L-Glutamine; L-Glutamate; Glycine; 1,4-alpha-D-glucan; 1,5-Diaminopentane; 2',3'-Cyclic AMP; 2',3'-Cyclic CMP; 2',3'-Cyclic GMP; 2',3'-Cyclic UMP; 2,3-diaminopropionate; Meso-2,6-Diaminoheptanedioate; 2-Dehydro-3-deoxy-D-gluconate; 3,4-Dihydroxyphenylacetaldehyde; 3 AMP; 3 CMP; Guanosine 3 phosphate; 3-hydroxycinnamic acid; 3-Hydroxypropanoate; 3-(3-hydroxy-phenyl)propionate; D-Glyceraldehyde; Glycine betaine; Glycerol; (R)-Glycerate; Glycerol 2-phosphate; 3 UMP; Glycerol 3-phosphate; 4-Aminobutanoate; Glycolate; 4-Hydroxyphenylacetaldehyde; Choline; 5-Dehydro-D-gluconate; 5-Methylthio-D-ribose; L-alanine-D-glutamate; L-alanine-D-glutamate-meso-2,6-diaminoheptanedioate; L-alanine-D-glutamate-meso-2,6-diaminoheptanedioate-D-alanine; L-alanine-L-glutamate; GMP; Guanosine; Oxidized glutathione; Reduced glutathione; GTP; Guanine; Hydrogen; Acetate; Acetoacetate; Acetaldehyde; N-Acetyl-D-galactosamine; Hydrogen peroxide; N,N'-diacetylchitobiose; Hydrogen sulfide; Hepta-acylated core oligosaccharide lipid A (E. coli); N-Acetyl-D-galactosamine 1-phosphate; N-Acetyl-D-glucosamine; N-Acetyl-D-glucosamine 1-phosphate; N-Acetyl-D-mannosamine; Hepta-acylated KDO(2)-lipid (A); Citrate; Hexadecanoate (n-C16:0); Hexadecenoate (n-C16:1); Mercury charged 2; N-Acetylmuramate; N-Acetylneuraminate; 4-Amino-4-deoxy-L-arabinose modified core oligosaccharide lipid A; L-Histidine; O-Acetyl-L-serine; Adenine; Adenosine; Adenosylcobalamin; Silver; Agmatine; L-Homoserine; Hexanoate (n-C6:0); Hypoxanthine; L-Idonate; L-Isoleucine; IMP; 2-Oxoglutarate; Beta-Alanine; Indole; D-Alanine; Myo-Inositol; Chloramphenicol; Inosine; Isethionic acid; L-Alanine; D-Alanyl-D-alanine; D-Allose; Allantoin; AMP; KDO(2)-lipid IV(A); CMP; D-Lactate; N-Acetyl-D-glucosamine(anhydrous)N-Acetylmuramic acid; L-Arabinose; Arbutin; Aerobactin minus Fe3; L-Lactate; Lactose; L-Leucine; KDO(2)-lipid (A); Cold adapted KDO(2)-lipid (A); Lipoate; L-Lysine; L-Lyxose; D-Malate; Minocycline; Myo-Inositol hexakisphosphate; S-Methyl-L-methionine; D-Mannitol; L-Malate; Maltose; Core oligosaccharide lipid A; Maltohexaose; Maltopentaose; Methanesulfonate; Core oligosaccharide lipid A diphosphate; Nitrous oxide; Maltotriose; Maltotetraose; D-Mannose; Coprogen.
Boundary reactions, extracellular space, leaves the system: D-Mannose 6-phosphate; 2(alpha-D-Mannosyl)-D-glycerate; Coprogen unloaded (no Fe(III)); NMN; Melibiose; Methanol; D-Methionine; Nitric oxide; Nitrite; L-Methionine; Nitrate; Novobiocin; (O16 antigen)x4 core oligosaccharide lipid A; Superoxide anion; L-methionine-R-sulfoxide; L-Methionine Sulfoxide; Octadecanoate (n-C18:0); L-Carnitine; Octadecenoate (n-C18:1); Octanoate (n-C8:0); Ornithine; L-Tyrosine; Phosphotyrosine; UDP-N-acetyl-D-glucosamine; Orotate; D-Carnitine; Phenylacetaldehyde; UDP-N-acetyl-D-galactosamine; UDPglucose; UDPgalactose; Phenethylamine; UDP-D-glucuronate; Cytosine; UMP; Uracil; L-Phenylalanine; Protoheme; Urea; Uridine; Cu+; L-Valine; Xanthine; (R)-Pantothenate; Propionate (n-C3:0); Xanthosine 5'-phosphate; Propanal; Phenylpropanoate; Phosphonate; Xanthosine; D-Xylose; L-Xylulose; L-Proline; L-Prolinylglycine; Psicoselysine; O-Phospho-L-serine; Putrescine; Pyridoxamine; Pyridoxal; Hydrogen cyanide; Pyridoxine; Pyruvate; Quinate; Cyanate; Alpha-D-Ribose 5-phosphate; Rifampin; D-Ribose; L-Rhamnose; D-Sorbitol; D-Serine; L-Serine; Shikimate; D-Cysteine; Sulfur dioxide; Sulfite; L-Cysteine; Spermidine; Succinate; Sucrose; Cytidine; Sulfoacetate; D-tartrate; L-tartrate; Taurine; Thiocyanate; Thiamin; L-Threonine; L-Threonine O-3-phosphate; Thymine; Thymidine; Deoxyadenosine; Trimethylamine; Trimethylamine N-oxide; Trehalose; DAMP; L-Tryptophan; Thiosulfate; Tetradecanoate (n-C14:0); Decanoate (n-C10:0); Tetradecenoate (n-C14:1); DCMP; Tetracycline; Tyramine; Deoxycytidine; Dodecanoate (n-C12:0); DGMP; Deoxyguanosine; Dihydroxyacetone; DIMP C10H12N4O7P; Deoxyinosine; Dimethyl sulfide; Dimethyl sulfoxide; Dopamine; Doxorubicin; DTMP; DUMP; Deoxyuridine; (enterobacterial common antigen)x4 core oligosaccharide lipid A; Phosphoethanolamine KDO(2)-lipid (A); Enterochelin; Ethanolamine; Ethanesulfonate; Ethanol; D-Fructose 6-phosphate; Formaldehyde; Fe(III)dicitrate; Ferric 2,3-dihydroxybenzoylserine; Fe(III)hydroxamate; Fe(III)hydoxamate, unloaded; Ferrichrome; Ferrichrome minus Fe(III); Fe-enterobactin; Generic ferrioxamine-Fe-III; Ferroxamine minus Fe(3); Formate; D-Fructose; Fructoselysine; D-Fructuronate; L-Fucose; Fumarate; Fusidic acid; D-Glucose 1-phosphate; Sn-Glycero-3-phosphocholine; Sn-Glycero-3-phosphoethanolamine; Glycerophosphoglycerol; Sn-Glycero-3-phospho-1-inositol; Glycerophosphoserine; D-Glucose 6-phosphate; D-Galactose; Ferrioxamine-B-fe; 4-Hydroxyphenylacetate.
Boundary reactions, extracellular space, leaves the system: 4-Aminobenzoate; Cis-Aconitate; Formamide; Ferrioxamine-B; Tricarballylate; Trithionate; Membrane LPS mixture; Residual-atoms-of-reaction-DMBZIDSYN; Ferrioxamine-G; 4-Hydroxy-L-threonine; Ferrioxamine-E-fe; Ferrioxamine-E; Salmochelin-SX; 2-3-dihydroxybenzoylserine trimer; Tetrathionate; Salmochelin-S4; 2-Aminoethylphosphonate; Isocitrate; Diacetyl C4H6O2; Oxaloacetate; Salmochelin-S2-Fe-III; Phosphoenolpyruvate; O-antigen-x20-core-oligosaccharide-lipid-A; L Cystine; 2-3-dihydroxybenzoylserine trimer-Fe-III; Cellobiose; Deoxyribose; R R 2 3 Butanediol C4H10O2; Salmochelin-S4-Fe-III; Ribitol; Benzoate; D-Glycerate 2-phosphate; Penicillin G; Phenylacetic acid; 1,3-Propanediol; D-Arabitol; Undecaprenyl diphosphate galactose-rhamnose-mannose-abequose-acetyl; Salicin; D Galactosamine; Raffinose; O6 antigen x4 core oligosaccharide lipid A; D Arabinose; Iron; KO-KDO-LIPID A; 3 Hydroxyphenylacetic acid; 4 Hydroxyphenylacetic acid; Salmochelin-S2; 3 Nitrotyramine; 6 Aminopenicillanic acid; N Ribosylnicotinamide; Aminoimidazole-riboside; 1-deoxy-D-xylulose; 3-Phospho-D-glycerate; Ferrioxamine-G-fe; Undecaprenyl diphosphate galactose-rhamnose-mannose-abequose; D-Tagatose; L-gulonate.
Boundary reactions, extracellular space, both ways: Calcium; Cob(I)alamin; D-Glucose; H+; H2O; Chloride; Potassium; CO2; Co2+; Manganese; Molybdate; Sodium; Nicotinate; Ammonium; Nickel; O2; Magnesium; Phosphate; Zinc; Copper; Selenate; Selenite; Sulfate; Tungstate; Fe2+; Iron (Fe3+).
Boundary reactions, extracellular space, closed by default: Chitobiose.

Subsystem: Extracellular exchange